tributyltin
Salmo salar, Comparative Toxicogenomics Database, MeSH C011559

Tributyltin results in decreased expression of mRNA:
- CYP11A1, PPARA, PPARG, STAR (PMID 20211155)
- CYP19A1A, CYP19A1B (PMID 16484284)

Tributyltin affects the expression of mRNA:
- ACOX1 (PMID 20211155)

Tributyltin results in decreased activity of protein:
- CYP19A1 (PMID 16484284)

Tributyltin results in increased expression of mRNA:
- PPARG (PMID 20211155)

Interactions in context:
- Colforsin promotes the reaction [tributyltin affects the expression of ACOX1 mRNA] (PMID 20211155)
- [Ethinyl Estradiol co-treated with tributyltin] affects the activity of CYP19A1 protein (PMID 16484284)
- tributyltin inhibits the reaction [Ethinyl Estradiol results in increased expression of CYP19A1B mRNA] (PMID 16484284)
- tributyltin inhibits the reaction [Ethinyl Estradiol results in increased expression of ESR1 mRNA] (PMID 16484284)
- tributyltin inhibits the reaction [Colforsin results in increased expression of NR1I2 mRNA] (PMID 20211155)
- Colforsin promotes the reaction [tributyltin results in decreased expression of PPARA mRNA] (PMID 20211155)
- Colforsin promotes the reaction [tributyltin results in decreased expression of PPARG mRNA] (PMID 20211155)
